Pathway: pyridoxine 5'-phosphate biosynthesis
Organism: Shewanella putrefaciens (strain CN-32 / ATCC BAA-453)

Class: Cofactor biosynthesis

Sub-pathway: pyridoxine 5'-phosphate from D-erythrose 4-phosphate
Step 1 of 5: D-erythrose-4-phosphate dehydrogenase, gene epd (Sputcn32_0873), UniProt A4Y3R9, EC 1.2.1.72
  D-erythrose 4-phosphate + NAD(+) + H2O = 4-phospho-D-erythronate + NADH + 2 H(+) [RHEA:12056]
  Location: Cytoplasm
  Function: Catalyzes the NAD-dependent conversion of D-erythrose 4-phosphate to 4-phosphoerythronate.
  Evidence for the pathway: by sequence model
Step 2 of 5: Erythronate-4-phosphate dehydrogenase, gene pdxB (Sputcn32_2444), UniProt A4Y882, EC 1.1.1.290
  4-phospho-D-erythronate + NAD(+) = (R)-3-hydroxy-2-oxo-4-phosphooxybutanoate + NADH + H(+) [RHEA:18829]
  Location: Cytoplasm
  Function: Catalyzes the oxidation of erythronate-4-phosphate to 3-hydroxy-2-oxo-4-phosphonooxybutanoate.
  Evidence for the pathway: by sequence model
Step 3 of 5: Phosphoserine aminotransferase, gene serC (Sputcn32_2069), UniProt A4Y757, EC 2.6.1.52
  O-phospho-L-serine + 2-oxoglutarate = 3-phosphooxypyruvate + L-glutamate [RHEA:14329]
  4-(phosphooxy)-L-threonine + 2-oxoglutarate = (R)-3-hydroxy-2-oxo-4-phosphooxybutanoate + L-glutamate [RHEA:16573]
  Cofactors: pyridoxal 5'-phosphate
  Location: Cytoplasm
  Evidence for the pathway: by sequence model
